MNXR154337: Acyl-CoA dehydrogenase (14:3(5Z,8Z,11Z))

Reaction: (2E,5Z,8Z,11Z)-tetradecatetraenoyl-CoA + FADH2 = (5Z,8Z,11Z)-tetradecatrienoyl-CoA + FAD
Not balanced or not checked.
Compounds:
- (2E,5Z,8Z,11Z)-tetradecatetraenoyl-CoA (MNXM1094250; biggM:td25811coa)
- FADH2 (MNXM1105762; chebi:58307), C27H33N9O15P2, charge -2, SMILES CC1=CC2=C(C=C1C)N(C[C@H](O)[C@H](O)[C@H](O)COP(=O)([O-])OP(=O)([O-])OC[C@H]1O[C@@H](N3C=NC4=C3N=CN=C4N)[C@H](O)[C@@H]1O)C1=C(N2)C(=O)NC(=O)N1
- (5Z,8Z,11Z)-tetradecatrienoyl-CoA (MNXM1094260; biggM:td5811coa)
- FAD (MNXM1364149; chebi:57692), C27H33N9O15P2, charge 0, SMILES CC1=CC2=C(C=C1C)N(C[C@H](O)[C@H](O)[C@H](O)COP(=O)(O)OP(=O)(O)OC[C@H]1O[C@@H](N3C=NC4=C3N=CN=C4N)[C@H](O)[C@@H]1O)C1=NC(=O)NC(=O)C1=N2

The same reaction in each source database:
- BiGG ACOADH143_5Z8Z11Z_m (Acyl-CoA dehydrogenase (14:3(5Z,8Z,11Z))): Flavin adenine dinucleotide reduced + (2E,5Z,8Z,11Z)-tetradecatetraenoyl-CoA = Flavin adenine dinucleotide oxidized + (5Z,8Z,11Z)-tetradecatrienoyl-CoA
- BiGG ACOAOX143_5Z8Z11Z_x (Acyl-CoA oxidase (14:3(5Z,8Z,11Z))): Flavin adenine dinucleotide reduced + (2E,5Z,8Z,11Z)-tetradecatetraenoyl-CoA = Flavin adenine dinucleotide oxidized + (5Z,8Z,11Z)-tetradecatrienoyl-CoA
